2-Phosphoglycolate (cpd00727) in ModelSEED biochemistry

formula C2H2O6P, charge -3, mass 154.0; SMILES O=C([O-])COP(=O)([O-])[O-]; InChIKey ASCFNMCAHFUBCO-UHFFFAOYSA-K

Synonyms: (phosphonatooxy)acetate; 2-(phosphonatooxy)acetate; 2-P-glycolate; 2-phosphonatoglycolate; 2-phosphonatoglycolate trianion; Phosphoglycolic acid; phosphoglycolate

KEGG C00988; MetaCyc CPD-67; ChEBI 58033; BiGG 2pglyc

Formed in:
- O2 + D-Ribulose 1,5-bisphosphate => 2 H+ + 3-Phosphoglycerate + 2-Phosphoglycolate (rxn02251, EC 4.1.1.-, 4.1.1.39)
- H+ [outside] + 2-Phosphoglycolate [outside] <=> H+ [inside] + 2-Phosphoglycolate [inside] (rxn05473)
- 4-hydroxy-2,3-pentanedione-5-phosphate <=> 2-Phosphoglycolate + an unknown C3 fragment (rxn26349)
- 2-Phosphoglycolate [inside] <=> 2-Phosphoglycolate [outside] (rxn31560)
- H2O + a [DNA]-nucleotide-3'-phosphoglycolate <=> H+ + 2-Phosphoglycolate + 3-Hydroxy-Terminated-DNAs (rxn59728)
Consumed in:
- H2O + 2-Phosphoglycolate => Phosphate + Glycolate (rxn00980, EC 3.1.3.18)